Organism: Desulfitobacterium hafniense (strain Y51)

Sub-pathway: L-histidine from 5-phospho-alpha-D-ribose 1-diphosphate
Step 1 of 9: ATP phosphoribosyltransferase, gene hisG (DSY3914), UniProt Q24QI9, EC 2.4.2.17
  1-(5-phospho-beta-D-ribosyl)-ATP + diphosphate = 5-phospho-alpha-D-ribose 1-diphosphate + ATP [RHEA:18473]
  Location: Cytoplasm
  Function: Catalyzes the condensation of ATP and 5-phosphoribose 1-diphosphate to form N'-(5'-phosphoribosyl)-ATP (PR-ATP). Has a crucial role in the pathway because the rate of histidine biosynthesis seems to be controlled primarily by regulation of HisG enzymatic activity.
  Evidence for the pathway: by sequence model
Step 1 of 9: ATP phosphoribosyltransferase regulatory subunit, gene hisZ (DSY3916), UniProt Q24QI7
  Location: Cytoplasm
  Function: Required for the first step of histidine biosynthesis. May allow the feedback regulation of ATP phosphoribosyltransferase activity by histidine.
  Evidence for the pathway: by sequence model
Step 4 of 9: 1-(5-phosphoribosyl)-5-[(5-phosphoribosylamino)methylideneamino] imidazole-4-carboxamide isomerase, gene hisA (DSY3909), UniProt Q24QJ4, EC 5.3.1.16
  1-(5-phospho-beta-D-ribosyl)-5-[(5-phospho-beta-D-ribosylamino)methylideneamino]imidazole-4-carboxamide = 5-[(5-phospho-1-deoxy-D-ribulos-1-ylimino)methylamino]-1-(5-phospho-beta-D-ribosyl)imidazole-4-carboxamide [RHEA:15469]
  Location: Cytoplasm
  Evidence for the pathway: by sequence model
Step 5 of 9: Imidazole glycerol phosphate synthase subunit HisF, gene hisF (DSY3908), UniProt Q24QJ5, EC 4.3.2.10
  5-[(5-phospho-1-deoxy-D-ribulos-1-ylimino)methylamino]-1-(5-phospho-beta-D-ribosyl)imidazole-4-carboxamide + L-glutamine = D-erythro-1-(imidazol-4-yl)glycerol 3-phosphate + 5-amino-1-(5-phospho-beta-D-ribosyl)imidazole-4-carboxamide + L-glutamate + H(+) [RHEA:24793]
  Location: Cytoplasm
  Evidence for the pathway: by sequence model
Step 5 of 9: Imidazole glycerol phosphate synthase subunit HisH, gene hisH (DSY3910), UniProt Q24QJ3, EC 4.3.2.10, 3.5.1.2
  5-[(5-phospho-1-deoxy-D-ribulos-1-ylimino)methylamino]-1-(5-phospho-beta-D-ribosyl)imidazole-4-carboxamide + L-glutamine = D-erythro-1-(imidazol-4-yl)glycerol 3-phosphate + 5-amino-1-(5-phospho-beta-D-ribosyl)imidazole-4-carboxamide + L-glutamate + H(+) [RHEA:24793]
  L-glutamine + H2O = L-glutamate + NH4(+) [RHEA:15889]
  Location: Cytoplasm
  Function: IGPS catalyzes the conversion of PRFAR and glutamine to IGP, AICAR and glutamate. The HisH subunit catalyzes the hydrolysis of glutamine to glutamate and ammonia as part of the synthesis of IGP and AICAR. The resulting ammonia molecule is channeled to the active site of HisF.
  Evidence for the pathway: by sequence model
Step 6 of 9: Imidazoleglycerol-phosphate dehydratase, gene hisB (DSY3911), UniProt Q24QJ2, EC 4.2.1.19
  D-erythro-1-(imidazol-4-yl)glycerol 3-phosphate = 3-(imidazol-4-yl)-2-oxopropyl phosphate + H2O [RHEA:11040]
  Location: Cytoplasm
  Evidence for the pathway: by sequence model
Step 7 of 9: Histidinol-phosphate aminotransferase, gene hisC (DSY3912), UniProt Q24QJ1, EC 2.6.1.9
  L-histidinol phosphate + 2-oxoglutarate = 3-(imidazol-4-yl)-2-oxopropyl phosphate + L-glutamate [RHEA:23744]
  Cofactors: pyridoxal 5'-phosphate
  Evidence for the pathway: by sequence model

Pathway: L-histidine biosynthesis (amino-acid biosynthesis) in Desulfitobacterium hafniense (strain Y51).
